Curated chemical-gene interactions, Comparative Toxicogenomics Database
Organism: Bos taurus

The compound results in decreased activity of protein:
- ACHE (PMID 20096273)

Compound: cyclohexyl methylphosphonofluoridate (MeSH C053914)
